Zfp640 (MGI:MGI:2678025)
Organism: Mus musculus
Type: Gene Ontology causal activity model

Annotated activities:
- Zfp640 acts causally upstream of or within regulation of multicellular organism growth [PMID 17143286]
- Zfp640 acts causally upstream of or within platelet-derived growth factor receptor signaling pathway [PMID 17143286]
- Zfp640 acts causally upstream of or within skeletal system morphogenesis [PMID 17143286]
- Zfp640 acts causally upstream of or within positive regulation of fibroblast migration (results in movement of fibroblast) [PMID 17143286]
- Zfp640 acts causally upstream of or within roof of mouth development (results in development of secondary palate) [PMID 17143286]
- Zfp640 acts causally upstream of or within face morphogenesis [PMID 17143286]
- Zfp640 acts causally upstream of or within fibroblast migration [PMID 17143286]